Ortholog: krimper
KEGG ortholog K18413
Symbol: KRIMP

## Genes in model organisms
  Drosophila melanogaster (fruit fly): krimp
